aklavinone 12-hydroxylase
EC 1.14.13.180
Class: Oxidoreductases > Acting on paired donors, with incorporation or reduction of molecular oxygen > With NADH or NADPH as one donor, and incorporation of one atom of oxygen into the other donor
Systematic name: aklavinone,NADPH:oxygen oxidoreductase (12-hydroxylating)
Also called: DnrF; RdmE; aklavinone 11-hydroxylase (incorrect)

Reaction:
aklavinone + NADPH + H+ + O2 = epsilon-rhodomycinone + NADP+ + H2O

Reactions in KEGG:
Aklavinone + NADPH + H+ + Oxygen <=> epsilon-Rhodomycinone + NADP+ + H2O (R06683)

Substrates:
aklavinone; NADPH; H+; O2

Products:
epsilon-rhodomycinone; NADP+; H2O

Pathways:
Biosynthesis of type II polyketide products (map01057)
Biosynthesis of secondary metabolites (map01110)

Comment:
The enzymes from the Gram-positive bacteria Streptomyces peucetius and Streptomyces purpurascens participate in the biosynthesis of daunorubicin, doxorubicin and rhodomycins. The enzyme from Streptomyces purpurascens is an FAD monooxygenase.

Orthologs:
aklavinone 12-hydroxylase (dnrF, rdmE, K15950)

History:
EC 1.14.13.180 created 2013

References:
Filippini S et al. Streptomyces peucetius daunorubicin biosynthesis gene, dnrF: sequence and heterologous expression. Microbiology 141 ( Pt 4):1007-16 (1995) PMID:7773378
Niemi J et al. Characterization of aklavinone-11-hydroxylase from Streptomyces purpurascens. Biochim Biophys Acta 1430:57-64 (1999) PMID:10082933
